Reaction class: C1a-C1b:*-C6a:C1z-C8y; C1z-C8y:O1a-*:C1a+C5x+C8y-C1b+C8x+C8y; C5x-C8x:O5x-*:C1z+N1x-C8y+N4x
KEGG reaction class RC00849 (atom-type changes at the reaction centre, the different atoms and the matched atoms)

## Substrate-product pairs
Indole-3-acetate / 3-Methyldioxyindole

## Reactions
Indole-3-acetate + Oxygen <=> 3-Methyldioxyindole + CO2 (R03092)

## Pathways
Tryptophan metabolism (rn00380)
